MNXR116673: unspecific monooxygenase

Reaction: formaldehyde (MNXM1364673) + an oxidized flavin (MNXM729100) + N-acetylserotonin (MNXM731095) + H2O (WATER) = melatonin (MNXM726720) + a reduced flavin (MNXM728238) + O2 (MNXM735438)
Not balanced or not checked.
Compounds:
- formaldehyde (MNXM1364673; chebi:16842), CH2O, charge 0, SMILES [H]C([H])=O
- an oxidized flavin (MNXM729100; chebi:60531), C12H8N4O2*, charge -1, SMILES [*]N1C2=CC(C)=C(C)C=C2N=C2C(=O)[N-]C(=O)N=C21
- N-acetylserotonin (MNXM731095; chebi:17697), C12H14N2O2, charge 0, SMILES CC(=O)NCCC1=CNC2=C1C=C(O)C=C2
- H2O (WATER; mnx:WATER), H2O, charge 0, SMILES [H]O[H]
- melatonin (MNXM726720; chebi:16796), C13H16N2O2, charge 0, SMILES COC1=CC2=C(C=C1)NC=C2CCNC(C)=O
- a reduced flavin (MNXM728238; chebi:62787), C12H11N4O2*, charge 0, SMILES [*]N1C2=CC(C)=C(C)C=C2NC2=C1NC(=O)NC2=O
- O2 (MNXM735438; chebi:15379), O2, charge 0, SMILES O=O
EC numbers: 1.14.14.1 (unspecific monooxygenase)

The same reaction in each source database:
- MetaCyc RXN-11057: melatonin + a reduced [NADPH-hemoprotein reductase] + dioxygen => N-acetyl-serotonin + an oxidized [NADPH-hemoprotein reductase] + formaldehyde + H2O
